RPL36A (SGD:S000004807)
GO-CAM causal activity model. Organism: Saccharomyces cerevisiae S288C.

Annotated activities:
- RPL36A has RNA binding [PMID 6337137]
- RPL36A acts in cytoplasmic translation [PMID 18782943]
- RPL36A has structural constituent of ribosome [PMID 18782943]
Other statements:
- RPL36A (part of cytosolic large ribosomal subunit) [PMID 18782943]